MNXR165999: reaction in the MetaNetX namespace

Reaction: N(6)-(3-O-phospho-D-psicosyl)-L-lysyl-[protein] (MNXM1091161) + H2O (WATER) = L-lysyl-[protein] (MNXM1091310) + 3-deoxyglucosone (MNXM734880) + phosphate (MNXM9)
Not balanced or not checked.
Compounds:
- N(6)-(3-O-phospho-D-psicosyl)-L-lysyl-[protein] (MNXM1091161; rheaG:15797)
- H2O (WATER; mnx:WATER), H2O, charge 0, SMILES [H]O[H]
- L-lysyl-[protein] (MNXM1091310; rheaG:9752)
- 3-deoxyglucosone (MNXM734880; chebi:60777), C6H10O5, charge 0, SMILES O=CC(=O)C[C@H](O)[C@H](O)CO
- phosphate (MNXM9; chebi:43474), HO4P, charge -2, SMILES [H]OP(=O)([O-])[O-]

The same reaction in each source database:
- Rhea 19077: N(6)-(3-O-phospho-D-psicosyl)-L-lysyl-[protein] + H2O = 3-deoxyglucosone + L-lysyl-[protein] + phosphate
